A drug

[Properties]
* Formula: C25H27N3O4. HCl
* Exact mass: 469.1768
* Mol weight: 469.96

[Efficacy]
* Antineoplastic, Topoisomerase I inhibitor

[Targets]
* TOP1

[Class]
* Antineoplastic
* DG01529  Topoisomerase inhibitor
* DG01526  Topoisomerase I inhibitor

This drug is Belotecan hydrochloride (USAN).
KEGG drug D03225

[Classification]
* Anatomical Therapeutic Chemical (ATC) classification > L ANTINEOPLASTIC AND IMMUNOMODULATING AGENTS > L01 ANTINEOPLASTIC AGENTS > L01C PLANT ALKALOIDS AND OTHER NATURAL PRODUCTS > L01CE Topoisomerase 1 (TOP1) inhibitors > L01CE04 Belotecan
* Drug groups > Antineoplastic > DG01529  Topoisomerase inhibitor > DG01526  Topoisomerase I inhibitor
* Target-based classification of drugs > Enzymes > Isomerases (EC5) > DNA topoisomerase > TOP1

[Comment]
* Camptothecine derivative
* ATC code: L01CE04

[Cross-references]
* CAS: 213819-48-8
* PubChem: 17397378
* LigandBox: D03225
